AKL1 (SGD:S000000263)
GO-CAM causal activity model. Organism: Saccharomyces cerevisiae S288C.

Annotated activities:
- AKL1 acts in negative regulation of clathrin-dependent endocytosis [mutant phenotype: PMID 17178891]
- AKL1 has protein kinase activity [high throughput direct assay: PMID 16319894]
- AKL1 has protein serine/threonine kinase activity; input PAN1 [direct assay: PMID 29895620]
- AKL1 has protein serine/threonine kinase activity; input ENT1 [direct assay: PMID 29895620]
- AKL1 has protein serine/threonine kinase activity; input SCD5 [direct assay: PMID 12956961]
Other statements:
- AKL1 (located in cell periphery) [high throughput direct assay: PMID 26928762]
- AKL1 (located in cellular bud neck) [high throughput direct assay: PMID 26928762]
- AKL1 (located in cytoplasm) [high throughput direct assay: PMID 14562095]
- AKL1 (located in prospore membrane) [high throughput direct assay: PMID 24390141]